Increase, Luteinizing hormone (LH) leads to Increase proliferation, Leydig cell
Key event relationship 461, AOP-Wiki
Upstream event: Increase, Luteinizing hormone (LH)
Downstream event: Increase proliferation, Leydig cell

Part of:
- PPARα activation leading to impaired fertility in adult male rodents (AOP 51)